Target: KYAT3
Organism: Homo sapiens
Identifier: Q6YP21
Protein name: Kynurenine--oxoglutarate transaminase 3

Regulation collected from pathway and interaction resources:
Binding partners, no direction known: RABIF [HPRD, SPIKE; PMID 16169070]

Intercellular roles and location: intracellular